Ligand: AstC
Organism: Drosophila melanogaster

Receptors in cell-cell communication lists:
AstC-R1: listed by FlyPhoneDB2; other; high rank; annotation
AstC-R2: listed by FlyPhoneDB2; other; high rank; annotation